Pigment biosynthesis in Paecilomyces variotii (Byssochlamys spectabilis)

Class: Pigment biosynthesis

Member: Non-reducing polyketide synthase PvBS090_009107, gene PvBS090_009107, UniProt P9WET9, EC 2.3.1.-
  6 malonyl-CoA + acetyl-CoA + 6 H(+) => naphtopyrone YWA1 + 6 CO2 + 7 CoA + H2O [RHEA:62652] PMID:33989788
  Function: Non-reducing polyketide synthase; part of the gene cluster 24 that mediates the biosynthesis of a pigment with an aromatic structure protecting the pigmented fungus from both ionizing and non-ionizing radiations based on a mechanism similar to melanin, that is, free radical quenching and spherical spatial arrangement (PubMed:33989788). Catalyzes the biosynthesis of the gamma-naphthopyrone precursor YWA1, via condensation of one acetyl-CoA starter unit with 6 malonyl-CoA units (PubMed:33989788). YWA1 is probably further processed by the additional enzymes present within the cluster 24, however these additional steps have not been characterized yet (Probable). YWA1 is not converted to DHN-melanin in Byssochlamys spectabilis since the use of the DHN-melanin pathway inhibitor pyroquilon does not result in a loss of pigmentation (PubMed:33989788).
  Evidence for the pathway: experimental (PMID:33989788)
